Relations between molecules in a Homo sapiens pathway from PathBank.
Pathway Commons derived these pairs by rule from the database's reactions. Any PMIDs belong to those reactions, and may not test the pair.

REN catalyses a step that precedes the step catalysed by ACE.
Angiotensin I is consumed under control of ACE.
Angiotensin I is used to produce Ile(5)-angiotensin II.
Cilazapril is used to produce Cilazaprilat.
ACE controls production of Ile(5)-angiotensin II.
REN controls production of Angiotensin I.

Genes (2): ACE, REN
Small molecules (4): Angiotensin I; Cilazapril; Cilazaprilat; Ile(5)-angiotensin II

Pathway: Cilazapril Action Pathway